wingless-type MMTV integration site family, member 9
KEGG ortholog K01064
Symbol: WNT9

Pathways
  mTOR signaling pathway (map04150)
  Wnt signaling pathway (map04310)
  Hippo signaling pathway (map04390)
  Cadherin signaling (map04519)
  Signaling pathways regulating pluripotency of stem cells (map04550)
  Melanogenesis (map04916)
  Cushing syndrome (map04934)
  Alzheimer disease (map05010)
  Pathways of neurodegeneration - multiple diseases (map05022)
  Human papillomavirus infection (map05165)
  Pathways in cancer (map05200)
  Proteoglycans in cancer (map05205)
  Basal cell carcinoma (map05217)
  Breast cancer (map05224)
  Hepatocellular carcinoma (map05225)
  Gastric cancer (map05226)

Functional classification
  KEGG Orthology (KO) > Brite Hierarchies > Protein families: signaling and cellular processes > Glycosaminoglycan binding proteins
  Glycosaminoglycan binding proteins > Heparan sulfate / Heparin > Morphogens

Genes in model organisms
  Homo sapiens (human): WNT9A, WNT9B
  Mus musculus (house mouse): Wnt9a, Wnt9b
  Rattus norvegicus (rat): Wnt9a, Wnt9b
  Danio rerio (zebrafish): wnt9b, wnt9a

Cross-references
  GO: 0005109

References
  Saitoh T et al. Molecular cloning and characterization of WNT3A and WNT14 clustered in human chromosome 1q42 region. Biochem Biophys Res Commun 284:1168-75 (2001) doi:10.1006/bbrc.2001.5105
  Qian J et al. Mouse Wnt9b transforming activity, tissue-specific expression, and evolution. Genomics 81:34-46 (2003) doi:10.1016/S0888-7543(02)00012-5
